Adrenosterone (cpd03136) in ModelSEED biochemistry

formula C19H24O3, charge 0, mass 300.0; SMILES C[C@]12CCC(=O)C=C1CC[C@@H]1[C@@H]2C(=O)C[C@]2(C)C(=O)CC[C@@H]12; InChIKey RZRPTBIGEANTGU-IRIMSJTPSA-N

Synonyms: 11-Keto-androstenedione; 11-OXO; 11-Oxy-4-androstenedione; 11-ketoandrostenedione; 11-oxo-4-androstene-3,17-dione; 11-oxo4-androstene-3,17-dione; 11-oxoandrost-4-ene-3,17-dione; 11-oxoandrostenedione

KEGG C05285; MetaCyc CPD-18926; ChEBI 2495

Formed in:
- NAD + 4-Androsten-11beta-ol-3,17-dione <=> NADH + H+ + Adrenosterone (rxn03255, EC 1.1.1.146)
- NADP + 4-Androsten-11beta-ol-3,17-dione <=> NADPH + H+ + Adrenosterone (rxn03256, EC 1.1.1.146)
- NADP + 5alpha-Androstane-3,11,17-trione <=> NADPH + H+ + Adrenosterone (rxn59896)
- NAD + 11-Keto-testosterone <=> NADH + H+ + Adrenosterone (rxn60203)
Consumed in:
- NADPH + H+ + Adrenosterone <=> NADP + 11-Keto-testosterone (rxn53510)